Reaction: L-alanine (MNXM1105732) + L-aspartate 4-semialdehyde (MNXM361) = pyruvate (MNXM23) + L-2,4-diaminobutanoate (MNXM840)
Mass and charge balanced.

The same reaction in each source database:
- KEGG: L-2,4-Diaminobutanoate + Pyruvate <=> L-Aspartate 4-semialdehyde + L-Alanine
- MetaCyc: L-2,4-diaminobutanoate + pyruvate <=> L-aspartate 4-semialdehyde + L-alanine
- Rhea: L-2,4-diaminobutanoate + pyruvate = L-aspartate 4-semialdehyde + L-alanine
- SABIO-RK: Pyruvate + L-2,4-Diaminobutanoate = L-Alanine + L-Aspartate 4-semialdehyde
- ModelSEED: Pyruvate + L-2,4-Diaminobutyrate = L-Alanine + L-Aspartate4-semialdehyde

Names: L-2,4-diaminobutanoate:pyruvate aminotransferase; L-2,4-Diaminobutanoate:pyruvate aminotransferase; L-diaminobutyric acid transaminase; R02293; diaminobutyrate-pyruvate aminotransferase; diaminobutyrate-pyruvate transaminase; diaminobutyrate--pyruvate transaminase
EC numbers: 2.6.1.46 (diaminobutyrate--pyruvate transaminase)
Source identifiers: KEGG R02293, MetaCyc 2.6.1.46-RXN, Rhea 12380, SABIO-RK 2257, ModelSEED rxn01645
MetaNetX MNXR107430
